ZBTB20-AS2 (Homo sapiens): relations recorded in Comparative Toxicogenomics Database

ZBTB20-AS2 is affected by sodium arsenite [PMID 29301061].